Organism: Culex tarsalis (Encephalitis mosquito)

Member: Triosephosphate isomerase, gene Tpi, UniProt P30741, EC 5.3.1.1
  D-glyceraldehyde 3-phosphate = dihydroxyacetone phosphate [RHEA:18585]

Pathway: gluconeogenesis (carbohydrate biosynthesis) in Culex tarsalis (Encephalitis mosquito).
